# SSTR5 (somatostatin receptor 5)

Organism: Homo sapiens
Source: PhosphoSitePlus regulatory sites

Modified sites with a known effect (3):
- S242 phosphorylation: VGCVRRRsERKVTRM | domain 7tm_1 | function: activity, induced; molecular association, regulation; receptor internalization, altered | protein binding: ARRB2 (induced) | PMID 18096696
- T247 phosphorylation: RRSERKVtRMVLVVV | domain 7tm_1 | function: molecular association, regulation; receptor internalization, altered | protein binding: ARRB2 (induced) | PMID 18096696
- T333 phosphorylation: GAKDADAtEPRPDRI | function: receptor internalization, induced; receptor recycling, induced | PMID 23418396; 24637622

Protein type: Cell cycle regulation; GPCR, family 1; Membrane protein, integral; Membrane protein, multi-pass; Receptor, GPCR
UniProt: P35346
